Organism: Homo sapiens

Regulation collected from pathway and interaction resources:
Binding partners, no direction known: USP11 [HINT, InnateDB; PMID 19615732, 26496610]

Intercellular roles and location: intracellular

Target: TCEAL4
Identifier: Q96EI5
Protein name: Transcription elongation factor A protein-like 4